chlorophyll b2 (cpd46510) in ModelSEED biochemistry

formula C55H68MgN4O6, charge 0, mass 905.47; SMILES C=CC1=C(C=O)C2=[N]3->[Mg]45<-[N]6=C(C=c7c(C)c(C=C)c([n]74)=C2)[C@@H](C)[C@H](CCC(=O)OC/C=C(\C)CCC[C@H](C)CCC[C@H](C)CCCC(C)C)C6=C2c4c(c(C)c([n]45)C=C13)C(=O)[C@@H]2C(=O)OC

Synonyms: Chl b2

MetaCyc CPD-22996

Formed in:
- NAD-P-OR-NOP + 71-hydroxychlorophyll a2 <=> H+ + NADH-P-OR-NOP + chlorophyll b2 (rxn57740)
- H+ + Phytyl diphosphate + chlorophyllide b2 <=> PPi + chlorophyll b2 (rxn60408)